Organism: Saccharomyces cerevisiae S288C
Source: Gene Ontology annotations (SGD)

Targets (2):
- RAD57 (S000002411), putative DNA-dependent ATPase RAD57: target of ubiquitin-protein transferase activity, direct assay, PMID 18032921
- RAD52 (S000004494), recombinase RAD52: target of ubiquitin-protein transferase activity, direct assay, PMID 18032921

Protein: SLX5
Regulator gene: S000002171, SUMO-targeted ubiquitin ligase complex subunit SLX5
